# Formalin water (JP18)
KEGG drug D06525
Also called: Formalin water (TN)

[Properties]
Formula: CH2O. xH2O

[Efficacy]
Disinfectant

[Classification]
Drugs listed in the Japanese Pharmacopoeia > Chemicals

[Cross-references]
PubChem: 47208181
LigandBox: D06525
